Chorismate biosynthesis in Paraburkholderia phytofirmans (strain DSM 17436 / LMG 22146 / PsJN) (Burkholderia phytofirmans)

Class: Metabolic intermediate biosynthesis

Sub-pathway: chorismate from D-erythrose 4-phosphate and phosphoenolpyruvate
Step 6 of 7: 3-phosphoshikimate 1-carboxyvinyltransferase, gene aroA (Bphyt_3003), UniProt B2T630, EC 2.5.1.19
  3-phosphoshikimate + phosphoenolpyruvate => 5-O-(1-carboxyvinyl)-3-phosphoshikimate + phosphate [RHEA:21256]
  Location: Cytoplasm
  Evidence for the pathway: by sequence model
Step 7 of 7: Chorismate synthase, gene aroC (Bphyt_2767), UniProt B2SZH3, EC 4.2.3.5
  5-O-(1-carboxyvinyl)-3-phosphoshikimate = chorismate + phosphate [RHEA:21020]
  Cofactors: FMNH2
  Evidence for the pathway: by sequence model
